Kinetic measurements of one enzymatic reaction
Saccharomyces cerevisiae: trans-aconitate 3-methyltransferase (EC 2.1.1.145).
  - forward direction; rate law Michaelis-Menten; recombinant; pH 7, 37 °C; Km(Itaconate) 0.044 ± 0.012 M, Vmax 4.483e-07 ± 1.517e-07 mol s^-1 g^-1, concentration(Itaconate) 0.0002 to 0.05 M, concentration(S-Adenosyl-L-methionine) 2e-06 M, Vmax/Km(Itaconate) 1.017e-05 l g^-1 s^-1
Also curated for: Escherichia coli EC 2.1.1.144 trans-aconitate 2-methyltransferase (PMID 11695919); Saccharomyces cerevisiae EC 2.1.1.145 trans-aconitate 3-methyltransferase (PMID 11695919).

Reaction: S-Adenosyl-L-methionine + Itaconate <-> Unknown + S-Adenosyl-L-homocysteine (SABIO-RK)
MetaNetX Reaction: MNXR172906